MNXR121758: reaction in the MetaNetX namespace

Reaction: (+)-5-epi-aristolochene + a reduced flavin + O2 = an oxidized flavin + 1-deoxycapsidiol + H2O
Not balanced or not checked.
Compounds:
- (+)-5-epi-aristolochene (MNXM1108021; chebi:23925), C15H24, charge 0, SMILES C=C(C)[C@@H]1CC=C2CCC[C@@H](C)[C@@]2(C)C1
- a reduced flavin (MNXM728238; chebi:62787), C12H11N4O2*, charge 0, SMILES [*]N1C2=CC(C)=C(C)C=C2NC2=C1NC(=O)NC2=O
- O2 (MNXM735438; chebi:15379), O2, charge 0, SMILES O=O
- an oxidized flavin (MNXM729100; chebi:60531), C12H8N4O2*, charge -1, SMILES [*]N1C2=CC(C)=C(C)C=C2N=C2C(=O)[N-]C(=O)N=C21
- 1-deoxycapsidiol (MNXM9611; chebi:72638), C15H24O, charge 0, SMILES C=C(C)[C@@H]1CC=C2CC[C@@H](O)[C@@H](C)[C@@]2(C)C1
- H2O (WATER; mnx:WATER), H2O, charge 0, SMILES [H]O[H]

The same reaction in each source database:
- MetaCyc RXN-4802: (+)-5-epi-aristolochene + dioxygen + a reduced [NADPH-hemoprotein reductase] => 1-deoxycapsidiol + H2O + an oxidized [NADPH-hemoprotein reductase]
